Organism: Homo sapiens
Source: DisGeNet, disease

Members (7):
1. BMPR2, CAV1, HDAC1, HDAC4, HDAC5, KCNK3, SMAD9

Category: PULMONARY HYPERTENSION, PRIMARY, DEXFENFLURAMINE-ASSOCIATED